Reaction: NADH + H(+) + vanillin = 4-hydroxy-3-methoxy-benzenemethanol + NAD(+)
Mass and charge balanced.
Compounds:
- NADH (MNXM10; chebi:57945), C21H27N7O14P2, charge -2, SMILES NC(=O)C1=CN([C@@H]2O[C@H](COP(=O)([O-])OP(=O)([O-])OC[C@H]3O[C@@H](N4C=NC5=C4N=CN=C5N)[C@H](O)[C@@H]3O)[C@@H](O)[C@H]2O)C=CC1
- H(+) (MNXM1; mnx:PROTON), H, charge 1, SMILES [H+]
- vanillin (MNXM754; chebi:18346), C8H8O3, charge 0, SMILES COC1=CC(C=O)=CC=C1O
- 4-hydroxy-3-methoxy-benzenemethanol (MNXM4130; chebi:18353), C8H10O3, charge 0, SMILES COC1=CC(CO)=CC=C1O
- NAD(+) (MNXM8; chebi:57540), C21H26N7O14P2, charge -1, SMILES NC(=O)C1=CC=C[N+]([C@@H]2O[C@H](COP(=O)([O-])OP(=O)([O-])OC[C@H]3O[C@@H](N4C=NC5=C4N=CN=C5N)[C@H](O)[C@@H]3O)[C@@H](O)[C@H]2O)=C1

The same reaction in each source database:
- SABIO-RK: NAD+ + 4-Hydroxy-3-methoxy-benzenemethanol = NADH + H+ + 4-Hydroxy-3-methoxy-benzaldehyde

Names: alcohol dehydrogenase
EC numbers: 1.1.1.1 (alcohol dehydrogenase)
Source identifiers: SABIO-RK 9595
MetaNetX MNXR133829
